A lipid-related gene of Arabidopsis thaliana (LIPID MAPS Proteome Database).

EC Number: 3.1.1.26
Summary: Encodes a galactolipase. Located in the chloroplast. Involved in the initial step of jasmonic acid biosynthesis. Expressed in vegetative tissues and is necessary for the biosynthesis of basal-level JAs in vegetative tissues.
Biophysicochemical Properties: pH dependence: Optimum pH is 7.0. {ECO:0000269 PubMed:18267087};
Catalytic Activity: 1,2-diacyl-3-beta-D-galactosyl-sn-glycerol + 2 H(2)O = 3-beta-D-galactosyl-sn-glycerol + 2 carboxylates. {ECO:0000269 PubMed:19527719}.
Catalytic Activity: Phosphatidylcholine + H(2)O = 2- acylglycerophosphocholine + a carboxylate. {ECO:0000269 PubMed:19527719}.
Disruption Phenotype: No visible phenotype under standard growth phenotype. {ECO:0000269 PubMed:20348210}.
Function: Sn-1-specific phospholipase that releases free fatty acids from phosphatidylcholine. Has a higher galactolipase activity than phospholipase A1 activity when digalactosyldiacylglycerol (DGDG) is used as substrate. Catalyzes the initial step of jasmonic acid biosynthesis. Required for the biosynthesis of basal-level endogenous jasmonate in vegetative tissues. Regulates leaves growth. Not essential for jasmonate biosynthesis after wounding or upon pathogen infection. {ECO:0000269 PubMed:18267087, ECO:0000269 PubMed:20348210}.
Induction: By wounding. {ECO:0000269 PubMed:18267087, ECO:0000269 PubMed:20348210}.
Similarity: Belongs to the AB hydrolase superfamily. Lipase family. {ECO:0000305}.
Subcellular Location: Plastid, chloroplast {ECO:0000269 PubMed:18267087, ECO:0000269 PubMed:19527719, ECO:0000269 PubMed:20348210}. Note=PubMed:20348210 shows a localization in lipid droplets.
Tissue Specificity: Expressed in leaves and seedlings. Not detected in flowers, siliques or roots. {ECO:0000269 PubMed:18267087, ECO:0000269 PubMed:19527719}.
BioCyc pathways: phosphatidylcholine acyl editing; phospholipases; triacylglycerol degradation
GO function: 1-acyl-2-lysophosphatidylserine acylhydrolase activity (IEA); galactolipase activity (IDA); phosphatidylcholine 1-acylhydrolase activity (IDA); phosphatidylserine 1-acylhydrolase activity (IEA)
GO process: defense response to fungus (IMP); jasmonic acid biosynthetic process (IMP); lipid catabolic process (IEA); negative regulation of cell growth (IMP); response to wounding (IEP)
GO component: chloroplast (IDA); lipid particle (IDA)
Domains: Alpha/Beta hydrolase fold; Fungal lipase-like domain

Together, these records describe DGL, galactolipase DONGLE (Arabidopsis thaliana).